Organism: Homo sapiens
Source: PhosphoSitePlus disease-associated sites

Proteins with increased modification (4):
- MYC (MYC proto-oncogene, bHLH transcription factor): S62-p increased; PMID 16855632
- NR3C1 (nuclear receptor subfamily 3 group C member 1): S134-p increased (glucocorticoid resistance); PMID 24291004
- STAT5A (signal transducer and activator of transcription 5A): S780-p increased (phosphorylation of this site was not detected in bone marrow samples obtained from healthy donors); PMID 20508164
- STAT5B (signal transducer and activator of transcription 5B): S193-p increased (constitutive phosphorylation of this site was observed); PMID 22442148

Proteins with other changes (1):
- NOTCH1 (notch receptor 1): S2524-p deletion of site (mutation of four serines (2521-2524) to alanine increases leukemogenetic activity of Notch 1; region deleted in ALL); S2523-p deletion of site (mutation of four serines (2521-2524) to alanine increases leukemogenetic activity of Notch 1; region deleted in ALL); S2522-p deletion of site (mutation of four serines (2521-2524) to alanine increases leukemogenetic activity of Notch 1; region deleted in ALL); S2521-p deletion of site (mutation of four serines (2521-2524) to alanine increases leukemogenetic activity of Notch 1; region deleted in ALL); PMID 16880534

Disease: acute lymphocytic leukemia
